Pathway figure: RTG-dependent mitochondria to nucleus signaling is negatively regulated by the seven WD-repeat protein Lst8p
Paper: RTG-dependent mitochondria to nucleus signaling is negatively regulated by the seven WD-repeat protein Lst8p. Zhengchang Liu, et al. EMBO J. 2001 Dec 17;20(24):7209-7219. PMC125777, F8

Caption: Fig. 8. Model for dual regulation of RTG gene functions by Lst8p. Once on the cell surface, Ssy1p binds to glutamate or glutamine and sends an inhibitory signal to Rtg2p through Ptr3p. As revealed by the lst8-1 mutation, Lst8p might affect targeting or assembly of the Ssy1p–Ptr3p system, or its signal transduction function as suggested by , and thus act upstream of Rtg2p. Lst8p is also proposed to function downstream of Rtg2p, as revealed by the lst8-(2–5) mutations. Intracellular glutamate is hypothesized to be sensed by Ptr3p (), or some additional component of the Ssy1p signaling pathway. Repressive signals generated by glutamate would lock Lst8p in its ‘RTG inhibition’ state so that less Lst8p would be available for its function in Ssy1p–Ptr3 signaling; this would have the effect of attenuating glutamate repression of RTG gene functions.
